Pathway figure: DNA Damage Tolerance: When It’s OK to Make Mistakes
Paper: DNA Damage Tolerance: When It’s OK to Make Mistakes. Debbie J. Chang, et al. Nat Chem Biol. ;5(2):82-90. PMC2663399, F2
Candidate Homo sapiens genes, from OCR of the figure and alias matching: PCNA, PALM, RAD18

Caption: (a) Structures of a high fidelity replicative DNA polymerase and a low fidelity TLS polymerase (reprinted with permission from Nature Reviews Molecular & Cell Biology).The more restrictive nature of the active site in the replicative polymerase is apparent.(b) Model for polymerase switching during TLS. Replicative DNA polymerases (blue) stall at lesions (yellow triangle) in the DNA template. In the first polymerase switch, a specialized TLS polymerase (tan) is recruited to the sliding clamp PCNA at the stalled fork and replicates over the lesion. This TLS “patch” is then extended by the same or another TLS polymerase (green). The final switch restores the replicative DNA polymerase to the template and processive DNA synthesis continues.(c) Molecular interactions important for the switch from replicative to TLS polymerases. Following replication arrest, Rad6-Rad18 (E2–E3) ubiquitin enzymes are recruited to RPA bound single-stranded DNA. Following ubiquitination of PCNA by this complex, the TLS polymerase is recruited to the stalled fork. Polη interacts with three proteins at these sites via three different motifs: a ubiquitin binding domain (UBZ, green) which binds to the ubiquitin moiety on PCNA, a PIP box (purple) which binds to the hydrophobic pocket between the subunits of PCNA, and a carboxy-terminal domain (red) that mediates an interaction with Rad18. Whether the replicative polymerase (Polε) is actually displaced from PCNA as shown or moves aside and remains bound to PCNA is not clear.
